Unfolded Protein Response Pathway
Protein disulphide isomerase inhibition as a potential cancer therapeutic strategy. Lauren E. Powell, et al. Cancer Med. 2021 Apr;10(8):2812-2825. PMC8026947, F3

The Unfolded Protein Response Pathway. (Original diagram adapted from Ref. [, , ]

Candidate Homo sapiens genes, from OCR of the figure and alias matching: PDIA3, PDIA5, ATF6, PDIA6, EIF2A, XBP1, ATF4
